Chloranil
Homo sapiens, Comparative Toxicogenomics Database, MeSH D002703

Chloranil results in increased expression of mRNA:
- ESM1, FBXO32, FTL, GOSR2, RND3, UBC (PMID 24214992)

Chloranil results in increased activity of protein:
- CASP3 (PMID 30905860)

Chloranil results in increased expression of protein:
- FTL (PMID 24214992)

Chloranil results in decreased activity of protein:
- HSD3B1 (PMID 38555059)

Interactions in context:
- [Chloranil results in increased abundance of 5-hydroxymethylcytosine] which results in increased expression of FTL mRNA (PMID 24214992)
- Dithiothreitol inhibits the reaction [Chloranil results in decreased activity of HSD3B1 protein] (PMID 38555059)
- [Pentachlorophenol results in increased abundance of and results in increased activity of Chloranil] which results in decreased activity of HSD3B1 protein (PMID 38555059)
- [Chloranil results in increased abundance of 5-hydroxymethylcytosine] which results in increased expression of UBC mRNA (PMID 24214992)

Effects on cell and tissue processes:
- Chloranil results in increased apoptotic process, in Neurons, Cell Line, Tumor (PMID 30905860)
- Chloranil results in decreased cell population proliferation, in Neurons, Cell Line, Tumor (PMID 30905860)
- Chloranil results in increased glutathione biosynthetic process, in Neurons, Cell Line, Tumor (PMID 30905860)
- [Chloranil results in increased glutathione biosynthetic process] which results in increased abundance of Glutathione, in Neurons, Cell Line, Tumor (PMID 30905860)
- [Chloranil results in increased negative regulation of mitotic cell cycle] which results in decreased mitotic G1 phase, in Neurons, Cell Line, Tumor (PMID 30905860)
- [Chloranil results in increased negative regulation of mitotic cell cycle] which results in increased mitotic S phase, in Neurons, Cell Line, Tumor (PMID 30905860)
- Chloranil results in increased negative regulation of mitotic cell cycle, in Neurons, Cell Line, Tumor (PMID 30905860)
- Chloranil results in increased negative regulation of progesterone secretion, in Placenta, Chorion, Cell Line, Tumor (PMID 38555059)
- Chloranil results in increased reactive oxygen species biosynthetic process, in Neurons, Cell Line, Tumor (PMID 30905860)
- Chloranil results in increased reactive oxygen species metabolic process, in Lung, Cell Line, Tumor (PMID 24214992)
- Chloranil affects regulation of mitochondrial membrane potential, in Neurons, Cell Line, Tumor, Mitochondria (PMID 30905860)
